Pathway figure: Interaction of stress and inflammatory responses
Paper: 壽The heat shock response and cytoprotection of the intestinal epithelium. Joshua J. Malago, et al. Cell Stress Chaperones. 2002 Apr;7(2):191-199. PMC514817, F4
Candidate Homo sapiens genes, from OCR of the figure and alias matching: HSF1, JUN, ELK1, FOS, IL6

Caption: Interaction of stress and inflammatory responses. Inflammatory agents activate NF-κB (1) and MAPK pathways (2) through several kinases resulting into activation of AP-1 and subsequent production of inflammatory cyokines (3). Stress factors activate MAPK pathway through a series of kinases (4) and HSF1 (5) that translocates into the nucleus. The MAPK pathway is also activated by constitutive Hsp90 (6). Activated HSF1 binds to HSE followed by HSPs production (7) that block NF-κB pathway (8, 9, 10). The HSF1 may inhibit AP-1 inflammatory cytokine transcription activation (11). AP-1 has potential to activate HSF1 transcriptional activation (12). IL-10 blocks both IKK activation (13) and AP-1 activation (14) to repress inflammatory cytokine production. Dotted arrows represent stress response AP-1 products that are not produced by NF-κB. For more details see text
